# 4-Aminosalicylate
KEGG compound C02518
Also called: 4-Aminosalicylic acid

## Properties
* Formula: C7H7NO3
* Exact mass: 153.0426
* Mol weight: 153.14

## Comment
* Same as: D00162

## Cross-references
* CAS: 65-49-6
* PubChem: 5528
* PDB-CCD: BHA[PDBj]
* NIKKAJI: J4.838K
